# Protein HES1 (HES1, YOR237W, UniProt P35843); also called Oxysterol-binding protein homolog 5

Organism: Saccharomyces cerevisiae S288C
General function: Involved in oxysterol binding
Specific function: Plays a role in ergosterol synthesis

## Gene Ontology
Process: lipid metabolic process; steroid metabolic process; metabolic process; primary metabolic process

## References
PMID 8017104, PMID 8972580, PMID 9169874, PMID 11238399, PMID 14562106